Compound: 4,4'-Diaponeurosporenic acid
KEGG compound C16146

Properties:
Formula: C30H40O2
Exact mass: 432.3028
Mol weight: 432.64

Reactions:
4,4'-Diaponeurosporenic acid <=> Glucosyl-4,4'-diaponeurosporenoate (R07655, EC 2.4.1.-)
4,4'-Diaponeurosporen-4-al + Reduced acceptor + Oxygen <=> 4,4'-Diaponeurosporenic acid + Acceptor + H2O (R09728, EC 1.2.99.-)

Pathways:
Carotenoid biosynthesis (map00906)
Metabolic pathways (map01100)
Biosynthesis of secondary metabolites (map01110)

Modules:
Staphyloxanthin biosynthesis, bacteria, farnesyl-PP => staphyloxanthin (M01038)

Classification:
Lipids > PR  Prenol lipids > PR01 Isoprenoids > PR0106 C30 isoprenoids (triterpenes) > PR010601 Acyclic triterpenoids

Cross-references:
PubChem: 47205456
ChEBI: 83048
LIPIDMAPS: LMPR0106010041
KNApSAcK: C00023144
NIKKAJI: J2.798.373A
